A human disease entry

Genes:
- SEPN1 (selenoprotein N)
- RYR1 (ryanodine receptor 1)

Pathways:
- Calcium signaling pathway (hsa04020)
- Long-term depression (hsa04730)

This disease is Multi-minicore disease.
KEGG disease H01310
Also called: Multicore myopathy with external ophthalmoplegia; Rigid spine syndrome (RSS)
Category: Nervous system disease; Musculoskeletal disease

Multi-minicore Disease (MmD) is a recessively inherited neuromuscular disorder characterized by multiple cores on muscle biopsy and clinical features of a congenital myopathy. It is morphologically defined by localized multiple areas of mitochondrial depletion and sarcomere disorganization, running to a limited extent along the longitudinal axis of muscle fiber ("minicores"). Marked clinical variability corresponds to genetic heterogeneity. Mutations in the SEPN1 gene have been identified in patients with the classic axial phenotype characterized by spinal rigidity, early scoliosis, and respiratory impairment, whereas mutations in the RYR1 gene have been associated with a wider range of clinical features comprising external ophthalmoplegia, distal weakness and wasting or predominant hip girdle involvement.

Parent group:
- Congenital muscular dystrophies (CMD/MDC)
- Congenital myopathy

Classification:
- Human diseases in ICD-11 classification > 08 Diseases of the nervous system > Diseases of neuromuscular junction or muscle > Primary disorders of muscles > 8C72  Congenital myopathies

Cross-references:
- ICD-11: 8C72.0Y
- MeSH: C564969
- OMIM: 602771 255320

References:
- D'Amico A and Bertini E. Congenital myopathies. Curr Neurol Neurosci Rep 8:73-9 (2008) doi:10.1007/s11910-008-0012-3
- Jungbluth H. Multi-minicore Disease. Orphanet J Rare Dis 2:31 (2007) doi:10.1186/1750-1172-2-31
